Novel therapeutic pathways for the management of diabetic retinopathy
The Central Role of Oxidative Stress in Diabetic Retinopathy: Advances in Pathogenesis, Diagnosis, and Therapy. Nicolas Tuli, et al. Diagnostics (Basel). 2026 Feb;16(3). PMC12896838, F7

Novel therapeutic pathways for the management of diabetic retinopathy. New therapies targeting non-VEGF pathways are under investigation. The underlying pathology and mechanism of intervention are illustrated. (A) Preserving endothelial function with vamikibart. IL-6, released by immune cells, drives ROS and VEGF production, which leads to endothelial dysfunction. Vamikibart is an IL-6-specific antibody that inhibits its activity, preserving endothelial function. (B) Endothelial senescence is reversible with UBX-1325. Senescence of endothelial cells allows them to survive and produce cytokines and VEGF. UBX-1325 inhibits BCL-xL, thereby preventing apoptosis and allowing activation of apoptosis and elimination of endothelial cells. (C) RestoretTM drives Wnt-signalling to preserve the BRB. VEGF signalling causes BRB compromise. By antagonizing the pathway, RestoretTM (EyeBio/Merck, London, UK) preserves BRB integrity. (D) Reversing retinal ischemia with BI 764524. Hypoxic RGCs release Sem3a, inhibiting normal vascular growth. BI 764524 inhibits Sem3a, enabling proper vascular regeneration to address retinal hypoxia. Created in BioRender. Tuli, N. (2025) https://BioRender.com/5nk6uck
